superpathway of lipoxygenase

Source: MetaCyc pathway diagram

Identifier: PWY-5433

Processes:
1. O2 + α-linolenate => 13(S)-HPOTE
   catalysed by: LOX2 [chloroplast]; lipoxygenase
2. 13(S)-HPOTE => (9Z)-12-oxo-dodec-9-enoate + (Z)-3-hexanal
   catalysed by: HPL1
3. (Z)-3-hexanal => (E)-2-hexenal
4. H+ + (E)-2-hexenal + NADPH => NADP+ + (E)-2-hexenol
   catalysed by: aldehyde reductase (chloroplastic); aldehyde reductase (chloroplastic) [chloroplast]; aldo-keto reductase family 4 member C9 [chloroplast]; aldehyde reductase (cytosolic); aldehyde reductase
5. (Z)-3-hexanal + H+ + NADH => (3Z)-hex-3-en-1-ol + NAD+
6. (3Z)-hex-3-en-1-ol + acetyl-CoA => (3Z)-hex-3-en-1-yl acetate + coenzyme A
   catalysed by: acetyl CoA:(Z)-3-hexen-1-ol acetyltransferase
7. linoleate + O2 => (9S)-HPODE
   catalysed by: 9S-lipoxygenase; 13S/9S lipoxygenase; Os03g49260
8. (9S)-HPODE => H2O + 9,10-epoxy-10,12Z-octadecadienoate
   catalysed by: 9-allene oxide synthase
9. H2O + 9,10-epoxy-10,12Z-octadecadienoate => 9-hydroxy-10-oxo-12-octadecenoate
10. linoleate + O2 => (13S)-HPODE
   catalysed by: linoleate 13S-lipoxygenase; lipoxygenase
11. (13S)-HPODE => 1-hexanal + (9Z)-12-oxo-dodec-9-enoate
   catalysed by: HPL1
12. (9Z)-12-oxo-dodec-9-enoate => traumatin
13. O2 + α-linolenate => 9(S)-HPOTE
   catalysed by: 9S-lipoxygenase; Os03g49260; 13S/9S lipoxygenase
14. 9(S)-HPOTE => H2O + 9,10-epoxy-10,12Z,15Z-octadecatrienoate
   catalysed by: 9-allene oxide synthase
15. (9S)-HPODE => (3Z)-3-nonenal + 9-oxo-nonanoate
   catalysed by: 9/13-hydroperoxide lyase
16. (9S)-HPODE => colneleate + H2O
   catalysed by: 9-divinyl ether synthase
17. (13S)-HPODE => (9Z,11E,1'E)-12-(1'-hexenyloxy)-9,11-dodecadienoate + H2O
   catalysed by: 13-divinyl ether synthase
18. 9(S)-HPOTE => (3Z,6Z)-nonadienal + 9-oxo-nonanoate
   catalysed by: 9/13-hydroperoxide lyase
19. 9(S)-HPOTE => colnelenate + H2O
   catalysed by: 9-divinyl ether synthase
